Compound: Parkeol
KEGG compound C19918
Also called: Lanost-9(11)-en-3beta-ol

Properties:
- Formula: C30H50O
- Exact mass: 426.3862
- Mol weight: 426.72

Reactions:
- (S)-2,3-Epoxysqualene <=> Parkeol (R09907, EC 5.4.99.47)

Pathways:
- Sesquiterpenoid and triterpenoid biosynthesis (map00909)

Classification:
- Phytochemical compounds > Terpenoids > Triterpenoids (C30) > Dammarenes

Cross-references:
- CAS: 514-45-4
- PubChem: 135626384
- KNApSAcK: C00023785
